One subsystem of Ankrah2021 - Genome scale metabolic model of Drosophila gut microbe Lactobacillus plantarum (BioModels MODEL2002040006), a genome-scale metabolic model of Lactiplantibacillus plantarum: 5 reactions and 5 genes.

1. GAT1_LPL, EC 2.3.1.15
   0.12 cis-Hexadec-2-enoyl-[acyl-carrier protein] + 0.32 cis-Octadec-2-enoyl-[acyl-carrier-protein] + 0.25 cyclopropanoyl octadecanoyl-[acyl-carrier protein] + Glycerol 3-phosphate + 0.26 Hexadecanoyl-[acyl-carrier protein] + 0.02 Octadecanoyl-[acyl-carrier protein] + 0.03 Tetradecanoyl-[acyl-carrier protein] => Acyl-carrier Protein + 0.01 1-Acyl-sn-glycerol 3-phosphate (Lb plantarum specific)  (cytoplasm)
   Genes: non-geneassociatedreaction

2. AGAT_LPL, EC 2.3.1.51
   0.12 cis-Hexadec-2-enoyl-[acyl-carrier protein] + 0.32 cis-Octadec-2-enoyl-[acyl-carrier-protein] + 0.01 1-Acyl-sn-glycerol 3-phosphate (Lb plantarum specific) + 0.25 cyclopropanoyl octadecanoyl-[acyl-carrier protein] + 0.26 Hexadecanoyl-[acyl-carrier protein] + 0.02 Octadecanoyl-[acyl-carrier protein] + 0.03 Tetradecanoyl-[acyl-carrier protein] => Acyl-carrier Protein + 0.01 phosphatidic acid (Lb plantarum specific)  (cytoplasm)
   Genes: LpDm1_0287

3. LTAS_LPL, EC 2.7.8.20
   0.01 Diglucosyl-diacylglycerol + 22.5 H+ + 0.25 Phospatidylglycerol (LPL specific) => 0.01 lipoteichoic acid (n=25, LPL specific) + 0.25 1,2-Diacylglycerol, LPL specific + 11.25 H2  (cytoplasm)
   Genes: non-geneassociatedreaction

4. DAGGT_LPL, EC 2.4.1.337
   0.01 1,2-Diacylglycerol, LPL specific + 2 UDP glucose => 0.01 Diglucosyl-diacylglycerol + 2 H+ + 2 UDP  (cytoplasm)
   Genes: LpDm1_1291 and LpDm1_1292

5. DAGK_LPL, EC 2.7.1.107
   ATP + 0.01 1,2-Diacylglycerol, LPL specific => ADP + H+ + 0.01 phosphatidic acid (Lb plantarum specific)  (cytoplasm)
   Genes: LpDm1_0220

Genes: LpDm1_0287, non-geneassociatedreaction, LpDm1_1291, LpDm1_1292, LpDm1_0220

Subsystem: Glycerolipid metabolism